MNXR142086: reaction in the MetaNetX namespace

Reaction: Divinylprotochlorophyllide = 13(1)-Oxo-Mg-protoporphyrin IX 13-monomethyl ester
Not balanced or not checked.
Compounds:
- Divinylprotochlorophyllide (MNXM741308; seedM:cpd08631), C35H29MgN4O5, charge -1, SMILES C=CC1=C(C)C2=N/C1=C\C1=C(C)C3=C4/C(=C5\N=C(/C=C6/C(C)=C(C=C)/C(=C/2)N6[Mg]N14)C(C)=C5CCC(=O)[O-])[C@@H](C(=O)OC)C3=O
- 13(1)-Oxo-Mg-protoporphyrin IX 13-monomethyl ester (MNXM90592; seedM:cpd08630), C35H30MgN4O5, charge -2, SMILES C=CC1=C(C)C2=N/C1=C\C1=C(C)C(C([O-])=CC(=O)OC)=C3/C=C4\N=C(/C=C5/C(C)=C(C=C)/C(=C/2)N5[Mg]N13)C(C)=C4CCC(=O)[O-]

The same reaction in each source database:
- ModelSEED rxn04157: 13(1)-Oxo-Mg-protoporphyrin IX 13-monomethyl ester = 2 H+ + Divinylprotochlorophyllide
